Causal activity model. Organism: Danio rerio.

1. activity of inppl1a [PMID 40209709]
   is causally upstream of or within notochord morphogenesis [PMID 40209709]

Gene products: inppl1a

Model: notochord morphogenesis enabled by inppl1a Drer